MNXR133195: methane monooxygenase (soluble)

Reaction: NADH + nitrobenzene + O2 = 4-nitrophenol + NAD(+) + H2O
Mass and charge balanced.
EC numbers: 1.14.13.25 (methane monooxygenase (soluble))

The same reaction in each source database:
- SABIO-RK 7108: NADH + H+ + O2 + Nitrobenzene = NAD+ + H2O + p-Nitrophenol
